MNXR155547: Diacylglycerol acylhydrolase (16:0/18:3(6Z,9Z,12Z))

Reaction: 1,2-Diacyl-sn-glycerol(16:0/18:3(6Z,9Z,12Z)) (MNXM1091515) + H2O (WATER) = 1-monoacylglycerol (16:0) (MNXM147358) + (6Z,9Z,12Z)-octadecatrienoate (MNXM3995)
Not balanced or not checked.

The same reaction in each source database:
- BiGG DAGAH_PALM_GLNA_c (Diacylglycerol acylhydrolase (16:0/18:3(6Z,9Z,12Z))): H+ + Gamma-linolenic acid + 1-monoacylglycerol (16:0) = H2O H2O + 1,2-Diacyl-sn-glycerol(16:0/18:3(6Z,9Z,12Z))
